Organism: Mus musculus
Source: PhosphoSitePlus regulatory sites

Modified sites with a known effect (4):
- K91 ubiquitylation: PGEWDDRkVRHSFIQ | function: molecular association, regulation | protein binding: Hrs (induced) | PMID 28481357
- K126 ubiquitylation: TFVEPVGkYVRNNVA | domain Bax1-I | function: molecular association, regulation | protein binding: Hrs (induced) | PMID 28481357
- K211 ubiquitylation: TIFCFQTkVDFTSCT | domain Bax1-I | function: molecular association, regulation | protein binding: Hrs (induced) | PMID 28481357
- K275 ubiquitylation: QLVLGNRkHTISPED | domain Bax1-I | function: molecular association, regulation | protein binding: Hrs (induced) | PMID 28481357

Protein: Tmbim1 (transmembrane BAX inhibitor motif containing 1)
Protein type: Membrane protein, integral; Membrane protein, multi-pass
UniProt: Q8BJZ3
